Ortholog: lysyl-tRNA synthetase, class II
KEGG ortholog K04567
Symbol: KARS, lysS
EC: 6.1.1.6

[Reactions catalysed]
- ATP + L-Lysine + tRNA(Lys) <=> AMP + Diphosphate + L-Lysyl-tRNA (R03658)

[Pathways]
- Aminoacyl-tRNA biosynthesis (map00970)

[Diseases]
- Charcot-Marie-Tooth disease (H00264)
- Deafness, autosomal recessive (H00605)
- Congenital deafness and adult-onset progressive leukoencephalopathy (H02687)

[Functional classification]
- KEGG Orthology (KO) > Brite Hierarchies > Protein families: metabolism > Amino acid related enzymes
- KEGG Orthology (KO) > Brite Hierarchies > Protein families: genetic information processing > Transfer RNA biogenesis
- Enzymes > 6. Ligases > 6.1  Forming carbon-oxygen bonds > 6.1.1  Ligases forming aminoacyl-tRNA and related compounds > 6.1.1.6  lysine---tRNA ligase
- Amino acid related enzymes > Aminoacyl-tRNA synthetase > Class II (A)
- Transfer RNA biogenesis > Eukaryotic type > Aminoacyl-tRNA synthetases (AARSs) > Multi-aminoacyl-tRNA synthetase complex (MSC)
- Transfer RNA biogenesis > Prokaryotic type > Aminoacyl-tRNA synthetases (AARSs) > Other AARSs
- Aminoacyl-tRNA synthetases [br01613.html] > Aminoacyl-tRNA synthetases in prokaryotes and eukaryotes

[Genes in model organisms]
- Homo sapiens (human): KARS1
- Mus musculus (house mouse): Kars1
- Drosophila melanogaster (fruit fly): LysRS
- Caenorhabditis elegans (nematode): kars-1
- Saccharomyces cerevisiae (budding yeast): KRS1, MSK1
- Arabidopsis thaliana (thale cress): ATKRS-1, OVA5
- Escherichia coli K-12 MG1655: lysS, lysU
- Bacillus subtilis subsp. subtilis 168: lysS
- Rattus norvegicus (rat): Kars1
- Danio rerio (zebrafish): kars1
- Schizosaccharomyces pombe (fission yeast): msk1, krs1
- Oryza sativa japonica (Japanese rice): 4330025, LysRS
- Mycobacterium tuberculosis H37Rv: lysX, lysS
- Pseudomonas aeruginosa PAO1: lysS
- Synechocystis sp. PCC 6803: lysS

[Cross-references]
- COG: COG1190
- GO: 0004824

[References]
- Ling J et al. Aminoacyl-tRNA synthesis and translational quality control. Annu Rev Microbiol 63:61-78 (2009) doi:10.1146/annurev.micro.091208.073210
- Shiba K et al. Human lysyl-tRNA synthetase accepts nucleotide 73 variants and rescues Escherichia coli double-defective mutant. J Biol Chem 272:22809-16 (1997) PMID:9278442
